superpathway of NAD biosynthesis in eukaryotes

Source: MetaCyc pathway diagram

Processes:
1. trp + O2 => N-formylkynurenine
   catalysed by: tryptophan dioxygenase (needs or is activated by α-methyltryptophan, heme b) (inhibited by hydroxylamine, indole-3-propanoate, 5-hydroxy-L-tryptophan, tryptamine, azide, hydrogen cyanide, CO, indole); tryptophan dioxygenase (needs or is activated by Cu2+, heme b) (inhibited by hydrogen cyanide, CO); IDO; KynA; tryptophan 2,3-dioxygenase; tryptophan dioxygenase (needs or is activated by L-ascorbate, heme b) (inhibited by hydrogen cyanide, 3-hydroxyanthranilate, actinomycin D, 3-hydroxy-L-kynurenine); AcmG
2. N-formylkynurenine + H2O => L-kynurenine + H+ + formate
   catalysed by: arylformamidase; kynurenine formamidase II (inhibited by Zn2+, fluoride, Hg2+, sulfite, Ag+, Cu2+, dithionite, arsenate); KynB (inhibited by EDTA); kynurenine formamidase I (inhibited by arsenate, sulfite, Zn2+, Hg2+, fluoride, dithionite, Ag+, Cu2+); AcmF
3. O2 + NADPH + L-kynurenine + H+ => 3-hydroxy-L-kynurenine + NADP+ + H2O
   catalysed by: kynurenine 3-monooxygenase; kynurenine 3-monooxygenase [mitochondrial outer membrane] (needs or is activated by FAD [mitochondrial outer membrane]) (inhibited by chloride [mitochondrial outer membrane], PLP [mitochondrial outer membrane], (3-nitrobenzoyl)alanine [mitochondrial outer membrane]); SibC
4. H2O + 3-hydroxy-L-kynurenine => H+ + 3-hydroxyanthranilate + ala
   catalysed by: kynureninase
5. O2 + 3-hydroxyanthranilate => H+ + aminocarboxymuconate semialdehyde
   catalysed by: 3-hydroxyanthranilate 3,4-dioxygenase; NbaC (needs or is activated by Fe2+) (inhibited by Cu2+, Cd2+, Zn2+); BNA1; 3-HAO (needs or is activated by Fe2+) (inhibited by 3-hydroxybenzoate, Zn2+, Cd2+); NbaC
6. aminocarboxymuconate semialdehyde => H2O + quinolinate
7. 2 H+ + quinolinate + PRPP => CO2 + diphosphate + NaMN
   catalysed by: quinolinate phosphoribosyltransferase (decarboxylating) (needs or is activated by Mg2+) (inhibited by picolinate); quinolinate phosphoribosyltransferase (decarboxylating); quinolinate phosphoribosyltransferase (decarboxylating) [chloroplast]; quinolinate phosphoribosyl transferase (decarboxylating); nicotinate-nucleotide pyrophosphorylase [carboxylating]
8. H2O + NMN => H+ + nicotinamide + D-ribofuranose 5-phosphate
   catalysed by: NMN nucleosidase
9. H2O + nicotinamide => ammonium + nicotinate
   catalysed by: PncA (inhibited by NAD+); PNC1 (inhibited by ADP-D-ribose, ADP, NAD+, NMN); nicotinamidase; AmdA
10. H2O + nicotinate + ATP + PRPP => NaMN + phosphate + diphosphate + ADP
   catalysed by: nicotinate phosphoribosyl transferase; nicotinate phosphoribosyltransferase (needs or is activated by ATP); PncB
11. H+ + ATP + NaMN => diphosphate + nicotinate adenine dinucleotide
   catalysed by: nicotinamide mononucleotide adenylyltransferase 2; nicotinamide mononucleotide adenylyltransferase 1; PNAT-3; nicotinate nucleotide adenylyltransferase (needs or is activated by Ni2+) (inhibited by Hg2+); NadD (needs or is activated by Mg2+, K+); nicotinate mononucleotide adenylyltransferase; nicotinamide mononucleotide adenylyltransferase [multifunctional]
12. ATP + gln + nicotinate adenine dinucleotide + H2O => glu + H+ + NAD+ + diphosphate + AMP
   catalysed by: NadE; NAD synthetase (glutamine dependent); glutamine-dependent NAD synthase; glutamine-dependent NAD(+) synthetase
13. AMP + 2 H+ + NMN => H2O + NAD+
   catalysed by: NAD pyrophosphatase; NADH pyrophosphatase 1; PnuE [outer membrane-bounded periplasmic space]; NadN [outer membrane-bounded periplasmic space] (inhibited by ADP [outer membrane-bounded periplasmic space], AMP [outer membrane-bounded periplasmic space])

Identifier: PWY-3502
